Organism: Homo sapiens
Assembly: Homotetramer

Components:
1. MATN3 (Matrilin-3, UniProt O15232), 4 copies

Disease: Spondyloepimetaphyseal dysplasia, matrilin-3 type [MONDO:0012108]: characterized by disproportionate early-onset dwarfism, bowing of the lower limbs, short, wide and stocky long bones with severe epiphyseal and metaphyseal changes, lumbar lordosis, hypoplastic iliac bones, flat ovoid vertebral bodies and normal hands.; Osteoarthritis [MONDO:0005178]: a noninflammatory degenerative joint disease occurring chiefly in older persons, characterised by degeneration of the articular cartilage, hypertrophy of bone at the margins and changes in the synovial membrane. It is accompanied by pain and stiffness, particularly after prolonged activity.; Multiple epiphyseal dysplasia [MONDO:0016648]: characterized by epiphyseal anomalies causing joint pain early in life, recurrent osteochondritis and early arthrosis.
Evidence: biological system reconstruction evidence based on inference from background scientific knowledge used in manual assertion (ECO:0005547)
References: PMID 15075323, PMID 10367731, PMID 29310791, PMID 10660556, PMID 9651330

Complex: Matrilin-3 complex
Complex Portal accession: CPX-4469
Also called: Matrilin-3 homotetramer

A skeletal extracellular matrix complex that mediates interactions between major components of the extracellular matrix such as collagens and proteoglycans and contributes to their fibrillar network. Associated with a range of bone and cartilage malformation diseases, such as osteoarthritis.

Properties: The structure of all matrilins is conserved: one or two von Willebrand factor A-like domains are interspersed by a variable number of epidermal growth factor-like calcium-binding domains and a small, C-terminal coiled-coil alpha-helical domain that facilitates oligomerisation. Matrilin-3 is the only family member with a single von Willebrand factor A-like domain. Matrilin-3 mainly assembles as tetramers but may also form dimers and trimers. It also combines with Matrilin-1 forming heterotrimers, -tetramers and -oligomers (CPX-4503).

Gene Ontology: matrilin complex (GO:0120216); calcium ion binding (GO:0005509); extracellular matrix structural constituent (GO:0005201); extracellular matrix organization (GO:0030198); extracellular matrix (GO:0031012)